MNXR95589: AGPAT1 18 0 18 1

Reaction: (9Z)-octadecenoyl-CoA (MNXM1364155) + Alpha hs 18 0 (MNXM146523) = Pa hs 18 0 18 1 (MNXM147253) + CoA (MNXM727276)
Not balanced or not checked.
Compounds:
- (9Z)-octadecenoyl-CoA (MNXM1364155; chebi:57387), C39H64N7O17P3S, charge -4, SMILES CCCCCCCC/C=C\CCCCCCCC(=O)SCCNC(=O)CCNC(=O)[C@H](O)C(C)(C)COP(=O)([O-])OP(=O)([O-])OC[C@H]1O[C@@H](N2C=NC3=C2N=CN=C3N)[C@H](O)[C@@H]1OP(=O)([O-])[O-]
- Alpha hs 18 0 (MNXM146523; biggM:alpha_hs_18_0)
- Pa hs 18 0 18 1 (MNXM147253; biggM:pa_hs_18_0_18_1)
- CoA (MNXM727276; chebi:57287), C21H32N7O16P3S, charge -4, SMILES CC(C)(COP(=O)([O-])OP(=O)([O-])OC[C@H]1O[C@@H](N2C=NC3=C2N=CN=C3N)[C@H](O)[C@@H]1OP(=O)([O-])[O-])[C@@H](O)C(=O)NCCC(=O)NCCS

The same reaction in each source database:
- BiGG AGPAT1_18_0_18_1 (AGPAT1 18 0 18 1): Coenzyme A + Pa hs 18 0 18 1[c] = Octadecenoyl-CoA (n-C18:1CoA) + Alpha hs 18 0[c]
